Pathway figure: Metabolic pathway of methylmalonic acidemia (MMA)
Paper: Acute fatal ventricular arrhythmia induced by severe hyperkalemia in a toddler with decompensated methylmalonic acidemia. Zahra Hakimzadeh, et al. J Med Case Rep. 2024;18(NA). PMC10893669, F1

Caption: The metabolic pathway of methylmalonic acidemia (MMA). The accumulation of methylmalonic acid occurs owing to defects in either intracellular methylmalonyl-CoA mutase (MCM) or adenosylcobalamin, which serves as the coenzyme for MCM
